Uncharacterized HTH-type transcriptional regulator YfeR (yfeR, b2409, UniProt P0ACR7)

Organism: Escherichia coli K-12 MG1655
General function: transcription, DNA-templated

Gene Ontology
Function: DNA binding; sequence-specific DNA binding transcription factor activity; transcription, DNA-templated